L-isoleucine biosynthesis in Shewanella halifaxensis (strain HAW-EB4)

Class: Amino-acid biosynthesis

Sub-pathway: L-isoleucine from 2-oxobutanoate
Step 3 of 4: Dihydroxy-acid dehydratase, gene ilvD (Shal_3941), UniProt B0TJR3, EC 4.2.1.9
  (2R)-2,3-dihydroxy-3-methylbutanoate => 3-methyl-2-oxobutanoate + H2O [RHEA:24809]
  (2R,3R)-2,3-dihydroxy-3-methylpentanoate => (S)-3-methyl-2-oxopentanoate + H2O [RHEA:27694]
  Cofactors: [2Fe-2S] cluster, Mg(2+)
  Evidence for the pathway: by sequence model
